# Transfer of 3-deoxy-D-manno-octulosonic acid: reactions of human microbiome metabolites

Source: MiMeDB, the Microbial Metabolites Database

## Reactions (main precursor => main product)
CMP-3-Deoxy-D-manno-octulosonate => Cytidine monophosphate; enzyme: 3-deoxy-D-manno-octulosonic acid transferase; found in 1 microbe, among them Escherichia coli; source PathBank